HNT3 (SGD:S000005784)
Organism: Saccharomyces cerevisiae S288C
Type: Gene Ontology causal activity model

Annotated activities:
- HNT3 has DNA 5'-adenosine monophosphate hydrolase activity [PMID 16964241]
- HNT3 acts in DNA damage response [PMID 20399152]
- HNT3 has zinc ion binding [PMID 30358795]
Other statements:
- HNT3 (located in cytoplasm) [PMID 22842922]
- HNT3 (located in nucleus) [PMID 22842922]